MNXR186602: reaction in the MetaNetX namespace

Reaction: (2E,6E)-omega-hydroxy-farnesol (MNXM146676) + 2 Oxidized-ferredoxins (MNXM588581) + H2O (WATER) = 2 H(+) (MNXM1) + 2 Reduced-ferredoxins (MNXM681091) + (2E,6E)-farnesol (MNXM727075) + O2 (MNXM735438)
Mass and charge balanced.
Compounds:
- (2E,6E)-omega-hydroxy-farnesol (MNXM146676; chebi:83951), C15H26O2, charge 0, SMILES C/C(=C\CC/C(C)=C/CC/C(C)=C/CO)CO
- Oxidized-ferredoxins (MNXM588581; seedM:cpd27757), Fe2S2*8, charge 6, SMILES [*][*][Fe+3]1([*][*])S[Fe+3]([*][*])([*][*])S1
- H2O (WATER; mnx:WATER), H2O, charge 0, SMILES [H]O[H]
- H(+) (MNXM1; mnx:PROTON), H, charge 1, SMILES [H+]
- Reduced-ferredoxins (MNXM681091; seedM:cpd28082), Fe2S2*8, charge 5, SMILES [*][*][Fe+2]1([*][*])S[Fe+3]([*][*])([*][*])S1
- (2E,6E)-farnesol (MNXM727075; chebi:16619), C15H26O, charge 0, SMILES CC(C)=CCC/C(C)=C/CC/C(C)=C/CO
- O2 (MNXM735438; chebi:15379), O2, charge 0, SMILES O=O

The same reaction in each source database:
- ModelSEED rxn45954: O2 + 2 H+ + 2-trans,6-trans-Farnesol + 2 Reduced-ferredoxins = H2O + 2 Oxidized-ferredoxins + (2E,6E,10E)-2,6,10-trimethyldodeca-2,6,10-triene-1,12-diol
